Brompheniramine
Homo sapiens, Comparative Toxicogenomics Database, MeSH D001977

Brompheniramine results in decreased activity of protein:
- KCNH2, SCN5A (PMID 17010640)
- ABCB4 (PMID 28437613)

Interactions in context:
- Brompheniramine inhibits the reaction [SLC22A2 protein results in increased uptake of 4-(4-dimethylaminostyryl)-1-methylpyridinium] (PMID 21599003)
